# SFR2 (Galactolipid galactosyltransferase SFR2, chloroplastic, Q93Y07), Arabidopsis thaliana

Lipid metabolism enzyme curated in SwissLipids (SLP:000001450). Curated reactions: 1.

1. 2 1,2-diacyl-3-beta-D-galactosyl-sn-glycerol => 1,2-diacyl-sn-glycerol + 1,2-diacyl-3-O-[beta-D-galactosyl-(1->6)-beta-D-galactosyl]-sn-glycerol (RHEA:15922)